POLR1D
Type: protein
Organism: Homo sapiens
Identifier: P0DPB6
Protein name: DNA-directed RNA polymerases I and III subunit RPAC2

Targets:
- POLR1D is a component of RNA Polymerase I (complex). PMID 22260999
- POLR1D is a component of RNA Polymerase III (complex). PMID 12391170